ATP + Dihydrolipoate <=> Dihydrolipoyl-AMP + Diphosphate
KEGG reaction R12434

## Equation
ATP + Dihydrolipoate <=> Dihydrolipoyl-AMP + Diphosphate

## Compounds
* ATP (C00002, C10H16N5O13P3)
* Diphosphate (C00013, H4P2O7)
* Dihydrolipoate (C02147, C8H16O2S2)
* Dihydrolipoyl-AMP (C22161, C18H28N5O8PS2)

## Pathways
* Lipoic acid metabolism (map00785)
* Metabolic pathways (map01100)

## Orthologs
* lipoate---protein ligase (lplA, lplJ, K03800): E. coli lplA
